Organism: Arthrobacter sp. (strain FB24)

Sub-pathway: 5-aminolevulinate from L-glutamyl-tRNA(Glu)
Step 1 of 2: Glutamyl-tRNA reductase, gene hemA (Arth_2773), UniProt A0JYN2, EC 1.2.1.70
  (S)-4-amino-5-oxopentanoate + tRNA(Glu) + NADP(+) = L-glutamyl-tRNA(Glu) + NADPH + H(+) [RHEA:12344]
  Function: Catalyzes the NADPH-dependent reduction of glutamyl-tRNA(Glu) to glutamate 1-semialdehyde (GSA).
  Evidence for the pathway: by sequence model
Step 2 of 2: Glutamate-1-semialdehyde 2,1-aminomutase, gene hemL (Arth_2763), UniProt A0JYM2, EC 5.4.3.8
  (S)-4-amino-5-oxopentanoate = 5-aminolevulinate [RHEA:14265]
  Cofactors: pyridoxal 5'-phosphate
  Location: Cytoplasm
  Evidence for the pathway: by sequence model

Sub-pathway: coproporphyrinogen-III from 5-aminolevulinate
Step 4 of 4: Uroporphyrinogen decarboxylase, gene hemE (Arth_2772), UniProt A0JYN1, EC 4.1.1.37
  uroporphyrinogen III + 4 H(+) = coproporphyrinogen III + 4 CO2 [RHEA:19865]
  Location: Cytoplasm
  Function: Catalyzes the decarboxylation of four acetate groups of uroporphyrinogen-III to yield coproporphyrinogen-III.
  Evidence for the pathway: by sequence model

Pathway: protoporphyrin-IX biosynthesis (porphyrin-containing compound metabolism) in Arthrobacter sp. (strain FB24).
